adenosine ribonucleotides de novo biosynthesis

Organism: Homo sapiens
Source: HumanCyc 17.1

Reactions in order:
1. L-aspartate + GTP + IMP => 2 H+ + adenylo-succinate + phosphate + GDP (EC 6.3.4.4; ADENYLOSUCCINATE-SYNTHASE-RXN)
   enzyme: Adenylosuccinate synthetase isozyme 1, encoded by ADSS1
   enzyme: Adenylosuccinate synthetase isozyme 2, encoded by ADSS2
2. adenylo-succinate => AMP + fumarate (EC 4.3.2.2; AMPSYN-RXN)
   enzyme: adenylosuccinate lyase, encoded by ADSL
3. AMP + ATP <=> 2 ADP (EC 2.7.4.3; ADENYL-KIN-RXN)
   enzyme: adenylate kinase isoenzyme 4, mitochondrial, encoded by AK4; located in mitochondrion
   enzyme: GTP:AMP phosphotransferase mitochondrial, encoded by AK3; located in mitochondrion
   enzyme: Adenylate kinase isoenzyme 1, encoded by AK1; located in cytosol
   enzyme: Adenylate kinase 2, mitochondrial, encoded by AK2; located in mitochondrion
   enzyme: AMP kinase, encoded by AK5; located in cytosol; evidence: experimental, PMID 10215863. Note: Human tissues contain eight isozymes of adenylate kinase (AK) named AK1–8 [PMID 21080915]. The HS07943 gene was cloned and expressed in Escherichia coli, and the recombinant protein was purified and characterized [PMID 10215863]. While most kinetic studies of the AKs have been performed with AMP as the substrate [PMID 2542324, 8843353, 2478555, 9813319], it has been shown that at least a few of them can also phosphorylate dAMP. Chicken AK1 and bovine AK3 have been reported to phosphorylate dAMP at a lower efficiency (10–40% relative to AMP phosphorylation) [PMID 8224235, 6244157]. AK5 catalyzes the phosphorylation of AMP and dAMP with equal efficiency. When GTP is used as the phosphate donor, the enzyme can also accept CMP as substrate [PMID 10215863]. AK6 phosphorylates AMP and dAMP, as well as CMP and dCMP [PMID 15630091]. AK7 and AK8 phosphorylate AMP, CMP, dAMP and dCMP with ATP as the phosphate donor, and also AMP, CMP and dCMP with GTP as the phosphate donor [PMID 10215863]. Difference among the AK isozymes also occur regarding the phosphate donor. AK1 and AK2 use ATP, CTP, GTP, UTP, and ITP [PMID 5940], AK3 can use only GTP and ITP [PMID 5940], AK4 has been tested only with ATP [PMID 9813319], and AK5, which was tested with ATP, GTP, CTP, and UTP, can only use ATP and GTP [PMID 10215863]. AK1,AK5, AK7 and AK8 are cytosolic [PMID 8647254, 10215863]; AK2, AK3 and most likely AK4 are located in the mitochondria [PMID 8647254, 9813319], and AK6 is located in the nucleus [PMID 15630091]. The AKs are expressed in most tissues that have been investigated, although the expression levels of the individual isoforms differ. AK1 mRNA is present at high levels in skeletal muscle, brain, and erythrocytes. AK2 mRNA is present in liver, kidney, spleen, muscle, and pancreas. AK3 mRNA is detected in liver and heart, AK4 mRNA (in rat) is expressed mainly in neurons located in several regions of the CNS and in the liver [PMID 8468325, 9434148], and AK5 mRNA has been detected only in brain, although it is most likely also present in corneal stroma and breast, since two expressed sequence tag clones were derived from these tissues [PMID 10215863].
   enzyme: Putative adenylate kinase-like protein C9orf98, encoded by AK8
   enzyme: Putative adenylate kinase 7, encoded by AK7
4. ADP [mitochondrial matrix] + phosphate [mitochondrial matrix] + 4 H+ [mitochondrial intermembrane space] <=> ATP [mitochondrial matrix] + H2O [mitochondrial matrix] + 3 H+ [mitochondrial matrix] (EC 3.6.3.14; ATPSYN-RXN)
   enzyme: ATP synthase subunit epsilon, mitochondrial, encoded by ATP5F1E; located in mitochondrion
   enzyme: ATP synthase subunit delta, mitochondrial, encoded by ATP5F1D; located in mitochondrion
   enzyme: ATP synthase subunit b, mitochondrial, encoded by ATP5PB; located in mitochondrial matrix
   enzyme: ATP synthase subunit epsilon-like protein, mitochondrial, encoded by ATP5F1EP2
   enzyme: ATP synthase F chain, mitochondrial, encoded by ATP5MF; located in mitochondrion
   enzyme: ATP synthase 8, gene not recorded; located in mitochondrial inner membrane
   enzyme: ATP synthase subunit e, mitochondrial, encoded by ATP5ME; located in mitochondrion
   enzyme: ATP synthase D chain mitochondrial, gene not recorded
   enzyme: ATP synthase subunit beta, mitochondrial, encoded by ATP5F1B; located in mitochondrial inner membrane
   enzyme: ATP synthase F0 subunit 8, gene not recorded; located in mitochondrial inner membrane
   enzyme: ATP synthase subunit g, mitochondrial, encoded by ATP5MG; located in mitochondrion
   enzyme: ATP synthase subunit s, mitochondrial, encoded by DMAC2L; located in mitochondrion
   enzyme: ATP synthase B chain mitochondrial, gene not recorded
   enzyme: ATP synthase F chain mitochondrial, gene not recorded
   enzyme: ATP synthase subunit gamma, mitochondrial, encoded by ATP5F1C; located in mitochondrion
   enzyme: ATP synthase F0 subunit 6, gene not recorded; located in mitochondrion
   enzyme: ATP synthase 6, gene not recorded; located in mitochondrion
   enzyme: ATP synthase alpha chain mitochondrial precursor, gene not recorded
   enzyme: ATP synthase subunit alpha, mitochondrial, encoded by ATP5F1A; located in mitochondrion
   enzyme: ATP synthase subunit g 2, mitochondrial, encoded by ATP5MGL
   enzyme: ATP synthase gamma chain mitochondrial, gene not recorded
   enzyme: ATP synthase subunit d, mitochondrial, encoded by ATP5PD; located in mitochondrion

Genes (24): ADSS1, ADSS2, ADSL, AK4, AK3, AK1, AK2, AK5, AK8, AK7, ATP5F1E, ATP5F1D, ATP5PB, ATP5F1EP2, ATP5MF, ATP5ME, ATP5F1B, ATP5MG, DMAC2L, ATP5F1C, ATP5F1A, ATP5MGL, ATP5PD, AK6

Identifier: PWY-7219
Synonyms: adenosine ribonucleotides de novo biosynthesis
Pathway class: Purine Riboucleotide De Novo Biosynthesis
